Data on one enzyme class from the literature (BRENDA) (part 2 of 3)
Reaction: a glycosyl-N-acylsphingosine + H2O = a ceramide + a sugar
Natural substrates and products in Rattus norvegicus: absorption of quercetin-3-glucoside requires hydrolysis by the enzyme, absorption of quercetin-4-glucoside requires both an interaction with sodium-dependent glucose transporter and hydrolysis by the enzyme [Day 2003]; enzyme is a major determinant of intestinal absorption of quercetin-3-glucoside [Sesink 2003]; enzyme plays a major role in metabolism of glycosylated phytochemicals [Wilkinson 2003]
Substrates and products in Rattus norvegicus: lactose + H2O -> ? [Mackey 2002]; pyridoxine-5'-beta-D-glucoside + H2O <=> pyridoxine + D-glucose [Mackey 2002]; daidzin + H2O -> ? [Wilkinson 2003]; C6-4-nitrobenzo-2-oxa-1,3-diazole-glucosylceramide + H2O -> C6-4-nitrobenzo-2-oxa-1,3-diazole-ceramide + D-glucose (C6-NBD-glucosylceramide) [Hayashi 2007]; lactose + H2O -> D-glucose + D-galactose [Naz 2011]
Activators (+) in Rattus norvegicus: higher expression and gene transcription of LPH in jejunum of rats fed a high-carbohydrate/low-fat diet compared with those fed a low carbohydrate/high-fat diet. In vitro binding of the caudal homeobox protein Cdx-2, which is important for intestinal gene expression and differentiation, to the homeodomain protein-binding element CE-LPH1 in jejunal nuclear extracts is associated with the higher expression of LPH [Tanaka 2008]
Inhibitors (-) in Rattus norvegicus: cellobiose [Mackey 2002]; D-glucose [Mackey 2002]; lactose (competitive to pyridoxine-5'-beta-D-glucoside) [Mackey 2002]; not inhibitory: pyridoxine, 2,4-dinitrophenyl-2-fluoro-2-deoxy-beta-D-glucopyranoside [Mackey 2002]; pyridoxine-5'-beta-D-glucoside (substrate inhibition above 3 mM) [Mackey 2002]; n-butyldeoxygalactonojirimycin [Sesink 2003]; N-(n-butyl)-deoxygalactojirimycin [Wilkinson 2003]; epigallocatechin-3-gallate (inhibits in vitro hydrolysis of lactose by lactase phlorizin hydrolase) [Naz 2011]
Ki in Rattus norvegicus: 56 mM for lactose (pH 6.0, 37°C) [Mackey 2002]; 64 mM for D-glucose (pH 6.0, 37°C) [Mackey 2002]
IC50 in Rattus norvegicus: 0.074 mM for epigallocatechin-3-gallate (in 1.5 mM sodium phosphate buffer (pH 6.8), at 37°C) [Naz 2011]
KM in Rattus norvegicus: 1 mM for pyridoxine-5'-beta-D-glucoside (pH 6.0, 37°C) [Mackey 2002]; 16 mM for lactose (pH 6.0, 37°C) [Mackey 2002]
kcat in Rattus norvegicus: 1 s-1 for pyridoxine-5'-beta-D-glucoside (pH 6.0, 37°C) [Mackey 2002]
Specific activity in Rattus norvegicus: 0.0005 µmol/min/mg (in membrane fraction with conduritol B epoxide, C6-4-nitrobenzo-2-oxa-1,3-diazole-glucosylceramide as substrate) [Hayashi 2007]; 0.00133 µmol/min/mg (in cytosolic fraction with conduritol B epoxide, C6-4-nitrobenzo-2-oxa-1,3-diazole-glucosylceramide as substrate) [Hayashi 2007]
Localisation in Rattus norvegicus: membrane [Mackey 2002]; cytosol [Hayashi 2007]; nucleus [Tanaka 2008]
Source tissue in Rattus norvegicus: small intestine [Mackey 2002, Tanaka 2008]; jejunum (everted sac preparation) [Wilkinson 2003]; brain [Hayashi 2007]; jejunum [Tanaka 2008]; liver [Tanaka 2008]; intestine (intestinal brush border enzyme) [Naz 2011]
Post-translational modification in Rattus norvegicus: proteolytic modification (precursor form of 200000-220000 Da) [Mackey 2002]
Subunits in Rattus norvegicus: x * 135000-140000, SDS-PAGE, mature protein [Mackey 2002]
Molecular weight in Rattus norvegicus: 38000 Da (sequence analysis) [Tanaka 2008]
Cloning in Rattus norvegicus: expressed in CACO-2 cells [Tanaka 2008]; LPH 5' upstream subcloned from rat liver genomic DNA [Tanaka 2008]
Application in Rattus norvegicus: medicine (absorption of quercetin-3-glucoside requires hydrolysis by the enzyme, absorption of quercetin-4-glucoside requires both an interaction with sodium-dependent glucose transporter and hydrolysis by the enzyme) [Day 2003]; medicine (perfusion of jejunum and ileum of rats with quercetin-3-glucoseide, enzyme is involved in in vivo intestinal uptake of quercetin-sugars) [Sesink 2003]; medicine (enzyme plays a major role in metabolism of glycosylated phytochemicals) [Wilkinson 2003]
Natural substrates and products in Macaca radiata: (2-hydroxymethylphenyl)-beta-D-glucopyranoside + H2O -> 2-hydroxymethylphenol + beta-D-glucose (low activity) [Ramaswamy 1975]; (2-hydroxymethylphenyl)-beta-D-glucopyranoside + H2O -> 2-hydroxymethylphenol + beta-D-glucose (salicin) [Ramaswamy 1975]; 4-O-beta-D-galactopyranosyl-D-glucopyranoside + H2O -> D-galactose + beta-D-glucose (best substrate) [Ramaswamy 1975]; 4-O-beta-D-galactopyranosyl-D-glucopyranoside + H2O -> D-galactose + beta-D-glucose (two enzymatic activities, one for lactose- and one for phlorizin-and lactose-hydrolysis) [Ramaswamy 1975]; 4-O-beta-D-glucopyranosyl-D-glucose + H2O -> beta-D-glucose + D-glucose (cellobiose) [Ramaswamy 1975]; phlorizin + H2O -> phloretin + beta-D-glucose (low activity) [Ramaswamy 1975]; 4-O-beta-D-galactopyranosyl-D-glucopyranoside + H2O -> D-galactose + beta-D-glucose [Hamaswamy 1973]; phlorizin + H2O -> phloretin + beta-D-glucose [Hamaswamy 1973]
Substrates and products in Macaca radiata: 2-nitrophenyl beta-D-glucopyranoside + H2O -> 2-nitrophenol + beta-D-glucose [Ramaswamy 1975]; 4-nitrophenyl beta-D-galactopyranoside + H2O -> 4-nitrophenol + beta-D-galactose [Ramaswamy 1975]; 4-nitrophenyl beta-D-glucopyranoside + H2O -> 4-nitrophenol + beta-D-glucose [Ramaswamy 1975]; 4-O-beta-D-galactopyranosyl-D-glucopyranoside + H2O -> D-galactose + beta-D-glucose (two enzymatic activites, one for lactose- and one for phlorizin-and lactose-hydrolysis) [Ramaswamy 1975]; beta-methylglucoside + H2O -> methanol + beta-D-glucose [Ramaswamy 1975]; N-palmitoyldihydroglucosylcerebroside + H2O -> beta-D-glucose + N-palmitoyldihydrocerebroside (1.5% of the activity towards lactose) [Ramaswamy 1975]
Activators (+) in Macaca radiata: cis-aconitic acid (more than 2fold stimulation only for phlorizin activity) [Hamaswamy 1973]; Citric acid (highest stimulation at 50 mM and 30°C only for phlorizin activity) [Hamaswamy 1973]; isocitric acid (1.7fold stimulation only for phlorizin activity) [Hamaswamy 1973]; L-ascorbic acid (1.6fold stimulation only for phlorizin activity) [Hamaswamy 1973]; L-Tartaric acid (most stimulating effect only for phlorizin activity) [Hamaswamy 1973]; Pyruvic acid (0.5fold stimulation only for phlorizin activity) [Hamaswamy 1973]
Inhibitors (-) in Macaca radiata: cerebroside (from brain, competitive inhibition of lactase activity, Ki: 1.11 mM) [Ramaswamy 1975]; phlorizin (competitive inhibition of lactase activity, Ki: 0.18 mM) [Ramaswamy 1975]; sodium cholate (competitive inhibition of lactase activity, in the presence of bovine serum albumin) [Ramaswamy 1975]; 2-oxoglutaric acid (50% inhibition of the tartaric acid-activated phlorizin hydrolase at 20 mM) [Hamaswamy 1973]; Maleic acid (55% inhibition for the tartaric acid-stimulated phlorizin hydrolase at 20 mM) [Hamaswamy 1973]; NaCl (30% inhibition of the tartaric acid-stimulated phlorizin hydrolase at 20 mM) [Hamaswamy 1973]; oxalacetic acid (50% inhibition of the tartaric acid-stimualted phlorizin hydrolase at 20 mM) [Hamaswamy 1973]; oxalic acid (47% inhibition of the tartaric acid-activated phlorizin hydrolase at 20 mM) [Hamaswamy 1973]; Pyruvic acid (strongly inhibitory for the tartaric acid-stimulated phlorizin hydrolase) [Hamaswamy 1973]; SO42- (strong inhibition of the tartaric acid-activated phlorizin hydrolase at 20 mM) [Hamaswamy 1973]
Ki in Macaca radiata: 1.11 mM for cerebroside (from brain, competitive inhibition of lactase activity) [Ramaswamy 1975]
KM in Macaca radiata: 0.4 mM for phlorizin [Ramaswamy 1975]; 21.8 mM for 4-O-beta-D-galactopyranosyl-D-glucopyranoside [Ramaswamy 1975]
Specific activity in Macaca radiata: 0.45 µmol/min/mg (phlorizin activity) [Ramaswamy 1975]; 16.1 µmol/min/mg (lactase activity) [Ramaswamy 1975]; 5-6 µmol/min/mg (lactase activity) [Hamaswamy 1973]
Source tissue in Macaca radiata: intestine (small intestine) [Ramaswamy 1975, Hamaswamy 1973]
pH optimum in Macaca radiata: 5.6 (lactase activity, phlorizin activity in the acidic pH range) [Ramaswamy 1975]; 5.2-5.6 (phlorizin activity in acetate buffer) [Hamaswamy 1973]; 5.6 (phlorizin activity at pH 3.3-3.5 in citrate buffer) [Hamaswamy 1973]
Thermal stability in Macaca radiata: 55 °C (complete inactivation) [Ramaswamy 1975]
Purification in Macaca radiata: to homogeneity, chromatography techniques [Ramaswamy 1975]; highly purified [Hamaswamy 1973]
Natural substrates and products in Sus scrofa: 4-O-beta-D-galactopyranosyl-D-glucopyranoside + H2O -> D-galactose + beta-D-glucose (two enzymatic activities, one for lactose- and one for phlorizin-and lactose-hydrolysis) [Skovbjerg 1982]; 4-O-beta-D-glucopyranosyl-D-glucose + H2O -> beta-D-glucose + D-glucose (cellobiose) [Skovbjerg 1982]; 6-O-beta-D-glucopyranosyl-D-glucose + H2O -> beta-D-glucose + D-glucose (low activity) [Skovbjerg 1982]; 6-O-beta-D-glucopyranosyl-D-glucose + H2O -> beta-D-glucose + D-glucose (gentiobiose) [Skovbjerg 1982]; cellotetraose + H2O -> ? + beta-D-glucose (considerable activity) [Skovbjerg 1982]; cellotriose + H2O -> ? + beta-D-glucose (considerable activity) [Skovbjerg 1982]; cellulose + H2O -> ? + beta-D-glucose (very low activity) [Skovbjerg 1982]; phlorizin + H2O -> phloretin + beta-D-glucose (5% of the activity of lactose hydrolysis) [Skovbjerg 1982]; phlorizin + H2O -> phloretin + beta-D-glucose (hydrolysis located on a specific active site for phlorizin hydrolysis) [Skovbjerg 1982]
Substrates and products in Sus scrofa: 2-naphthyl-beta-D-galactopyranoside + H2O -> 2-naphthol + beta-D-galactopyranose (very low activity) [Skovbjerg 1982]; 2-nitrophenyl beta-D-galactopyranoside + H2O -> 2-nitrophenol + beta-D-galactose (lower activity than for 4-nitrophenyl-beta-D-galactopyranoside) [Skovbjerg 1982]; 4-nitrophenyl beta-D-galactopyranoside + H2O -> 4-nitrophenol + beta-D-galactose [Skovbjerg 1982]; 4-nitrophenyl beta-D-glucopyranoside + H2O -> 4-nitrophenol + beta-D-glucose [Skovbjerg 1982]; 4-O-beta-D-galactopyranosyl-D-glucopyranoside + H2O -> D-galactose + beta-D-glucose (two enzymatic activites, one for lactose- and one for phlorizin-and lactose-hydrolysis) [Skovbjerg 1982]; 6-bromonaphthyl-beta-D-galactopyranoside -> 6-bromonaphthol + beta-D-galactopyranose (very low activity) [Skovbjerg 1982]; phenyl-beta-D-galactopyranoside + H2O -> phenol + beta-D-galactopyranose (low activity) [Skovbjerg 1982]
Inhibitors (-) in Sus scrofa: phlorizin (competitive inhibition of lactase activity, Ki: 0.37 mM) [Skovbjerg 1982]; Tris(hydroxymethyl)aminomethane (competitive inhibition of lactase activity, Ki: 5.1 mM) [Skovbjerg 1982]; LPH expression appears to fall off in the villus tip of germfree pigs. LPH activity to gene expression ratio is lower in pigs conventionalized with faecal bacteria or monoassociatied with Escherichia coli compared with germfree pigs. LPH activity to gene expression ratio in pigs monoassociatied with Lactobacillus fermentum is similar to germfree pigs whereas in pigs monoassociatied with Lactobacillus fermentum and contaminated with Klebsiella pneumoniae the ratio is similar to pigs monoassociatied with Escherichia coli [Willing 2008]
KM in Sus scrofa: 5.1 mM for 4-O-beta-D-galactopyranosyl-D-glucopyranoside (slightly higher catalytic efficiency than for the human enzyme) [Skovbjerg 1982]
Localisation in Sus scrofa: microvillus [Danielsen 1984, Skovbjerg 1982]
Source tissue in Sus scrofa: intestine (small intestine) [Danielsen 1984, Skovbjerg 1982]; intestine (proximal jejenum) [Skovbjerg 1982]; ileum [Burrin 2001]; enterocyte (LPH activity to gene expression ratio is lower in pigs conventionalized with faecal bacteria or monoassociatied with Escherichia coli compared with germfree pigs. LPH activity to gene expression ratio in pigs monoassociatied with Lactobacillus fermentum is similar to germfree pigs whereas in pigs monoassociatied with Lactobacillus fermentum and contaminated with Klebsiella pneumoniae the ratio is similar to pigs monoassociatied with Escherichia coli) [Willing 2008]
Post-translational modification in Sus scrofa: glycoprotein (endo H treatment) [Danielsen 1984]; proteolytic modification (oral doses of insulin-like growth factor I increase the processing efficiency of pro-enzyme but do not affect enzyme activity) [Burrin 2001]
Subunits in Sus scrofa: monomer (1 * 160000, SDS-PAGE, mature brush-border form after proteolytic cleavage of the precursor form) [Danielsen 1984]; dimer (2 * 160000, SDS-PAGE) [Skovbjerg 1982]
Molecular weight in Sus scrofa: 160000 Da (cleaved mature form, SDS-PAGE) [Danielsen 1984]; 245000 Da (high-mannose precursor form, SDS-PAGE) [Danielsen 1984]; 160000 Da (2 * 160000, SDS-PAGE) [Skovbjerg 1982]; 320000 Da (gel filtration, amphiphilic form) [Skovbjerg 1982]
pH optimum in Sus scrofa: 5.6-6.2 [Skovbjerg 1982]
pH stability in Sus scrofa: 3.2 (little activity below) [Skovbjerg 1982]
Thermal stability in Sus scrofa: 49 °C (lactase activity faster destroyed than phlorizin activity) [Skovbjerg 1982]
Purification in Sus scrofa: to homogeneity, immunoadsorbent chromatography, amphiphilic form [Skovbjerg 1982]
Natural substrates and products in Cryptococcus neoformans: oligoglycosylglucosyl-(1->1)-ceramide + H2O -> ceramide + oligoglycosylglucose [Ishibashi 2012]
Substrates and products in Cryptococcus neoformans: C6-7-nitro-2,1,3-benzoxadiazole-glucosylceramide + H2O -> ? (highest activity) [Ishibashi 2012]; glucosylceramide + H2O -> ? (low activity) [Ishibashi 2012]
Metals and ions in Cryptococcus neoformans: no metal ions are required for the activity of isoform EGCrP1 [Ishibashi 2012]
Activators (+) in Cryptococcus neoformans: EDTA (about 120% activity at 1 mM) [Ishibashi 2012]
Inhibitors (-) in Cryptococcus neoformans: Ca2+ (about 78% residual activity at 1 mM) [Ishibashi 2012]; Co2+ (about 18% residual activity at 1 mM) [Ishibashi 2012]; Cu2+ (about 10% residual activity at 1 mM) [Ishibashi 2012]; DMSO (the enzyme is inhibited by 30-50% (v/v) DMSO) [Ishibashi 2012]; Fe2+ (about 40% residual activity at 1 mM) [Ishibashi 2012]; Fe3+ (about 50% residual activity at 1 mM) [Ishibashi 2012]; Hg+ (complete inhibition at 1 mM) [Ishibashi 2012]; Mg2+ (about 90% residual activity at 1 mM) [Ishibashi 2012]; Mn2+ (about 50% residual activity at 1 mM) [Ishibashi 2012]; Na+ (about 93% residual activity at 1 mM) [Ishibashi 2012]; Ni2+ (about 5% residual activity at 1 mM) [Ishibashi 2012]; Pb2+ (about 10% residual activity at 1 mM) [Ishibashi 2012]; Triton X-100 (strongly inhibits the activity even at a low concentration) [Ishibashi 2012]; Zn2+ (about 8% residual activity at 1 mM) [Ishibashi 2012]
KM in Cryptococcus neoformans: 0.0058 mM for C6-7-nitro-2,1,3-benzoxadiazole-glucosylceramide (at pH 7.3 and 30°C) [Ishibashi 2012]
kcat in Cryptococcus neoformans: 0.0383 s-1 for C6-7-nitro-2,1,3-benzoxadiazole-glucosylceramide (at pH 7.3 and 30°C) [Ishibashi 2012]
kcat/KM in Cryptococcus neoformans: 6.6 mM-1 s-1 for C6-7-nitro-2,1,3-benzoxadiazole-glucosylceramide (at pH 7.3 and 30°C) [Ishibashi 2012]
Function in Cryptococcus neoformans: malfunction (gene disruption results in the accumulation of fungus-specific glucosylceramide and immature glucosylceramide that possess sphingoid bases without a methyl substitution concomitant with a dysfunction of polysaccharide capsule formation) [Ishibashi 2012]; metabolism (the enzyme participates in the catabolism of glucosylceramide and especially functions to eliminate immature glucosylceramide in vivo that are generated as by-products due to the broad specificity of glucosylceramide synthase) [Ishibashi 2012]
Localisation in Cryptococcus neoformans: membrane [Ishibashi 2012]
Variants in Cryptococcus neoformans: E254Q (inactive) [Ishibashi 2012]; E483Q (inactive) [Ishibashi 2012]
pH optimum in Cryptococcus neoformans: 7.5 [Ishibashi 2012]
Temperature optimum in Cryptococcus neoformans: 30-35 °C [Ishibashi 2012]
Temperature range in Cryptococcus neoformans: 15-40 °C (about 50% activity at 15°C, about 65% activity at 20°C, 100% activity at 30-35°C, about 30% activity at 40°C) [Ishibashi 2012]
Organic solvents in Cryptococcus neoformans: DMSO (the enzyme is stimulated by 10-20% (v/v) DMSO) [Ishibashi 2012]
Cloning in Cryptococcus neoformans: expressed in Escherichia coli BL21(DE3) cells [Ishibashi 2012]
Purification in Cryptococcus neoformans: GSTrap column chromatography [Ishibashi 2012]
Reaction and mechanism in Ovis aries: a beta-D-glucosyl-N-acylsphingosine + H2O = a ceramide + beta-D-glucose (mechanism) [Day 2000]
Substrates and products in Ovis aries: daidzin + H2O -> 3-(4-hydroxyphenyl)-7-hydroxy-chromen-4-one + D-glucose [Day 2000]; genistein-7-glucoside + H2O -> genistein + D-glucose [Day 2000]; lactose + H2O -> D-galactose + glucose (reaction is not inhibited by 2-fluoro-dinitrophenylglucoside) [Day 2000]; no substrate: rutin, naringin [Day 2000]; phlorizin + H2O -> ? (reaction is inhibited by 2-fluoro-dinitrophenylglucoside) [Day 2000]; quercetin-3-glucoside + H2O -> quercetin + D-glucose (reaction is marginally inhibited by 2-fluoro-dinitrophenylglucoside) [Day 2000]; quercetin-4'-glucoside + H2O -> quercetin + D-glucose (reaction is marginally inhibited by 2-fluoro-dinitrophenylglucoside) [Day 2000]
Inhibitors (-) in Ovis aries: 2-fluoro-dinitrophenylglucoside (specifically inhibits phlorizin hydrolase, lactase activity is inhibited slowly) [Day 2000]; 2',4'-dinitrophenyl-2-deoxy-2-fluoro-beta-D-galactopyranoside (inactivation of lactase hydrolase activity) [Arribas 2000]; 2',4'-dinitrophenyl-2-deoxy-2-fluoro-beta-D-glucopyranoside (inactivation of phlorizin hydrolase activity) [Arribas 2000]; D-galactal (inactivation of lactase hydrolase activity) [Arribas 2000]; D-glucal (inactivation of lactase hydrolase activity) [Arribas 2000]
KM in Ovis aries: 0.002 mM for phlorizin (pH 6, 37°C) [Day 2000]; 0.044 mM for quercetin-4'-glucoside (pH 6, 37°C) [Day 2000]; 0.046 mM for quercetin-3-glucoside (pH 6, 37°C) [Day 2000]; 0.085 mM for genistein-7-glucoside (pH 6, 37°C) [Day 2000]; 0.149 mM for daidzein-7-glucoside (pH 6, 37°C) [Day 2000]; 8.8 mM for lactose (pH 6, 37°C) [Day 2000]
kcat in Ovis aries: 0.5 s-1 for phlorizin (pH 6, 37°C) [Day 2000]; 2.1 s-1 for daidzein-7-glucoside (pH 6, 37°C) [Day 2000]; 6.3 s-1 for quercetin-3-glucoside (pH 6, 37°C) [Day 2000]; 6.5 s-1 for genistein-7-glucoside (pH 6, 37°C) [Day 2000]; 7.5 s-1 for quercetin-4'-glucoside (pH 6, 37°C) [Day 2000]; 33.8 s-1 for lactose (pH 6, 37°C) [Day 2000]
Source tissue in Ovis aries: small intestine [Day 2000]
Subunits in Ovis aries: phlorizin hydrolysis occurs at region III of enzyme, lactase hydrolysis occurs at region IV [Arribas 2000]
Substrates and products in Saccharomyces cerevisiae: 4-methylumberifellyl beta-D-glucoside + H2O -> 4-methylumbelliferone + beta-D-glucose [Watanabe 2015]; 4-nitrophenyl alpha-D-galactoside + H2O -> 4-nitrophenol + alpha-D-galactose (very low activity) [Watanabe 2015]; 4-nitrophenyl alpha-D-glucoside + H2O -> 4-nitrophenol + alpha-D-glucose (very low activity) [Watanabe 2015]; 4-nitrophenyl beta-D-arabinopyranoside + H2O -> 4-nitrophenol + beta-D-arabinopyranose (very low activity) [Watanabe 2015]; 4-nitrophenyl beta-D-fucoside + H2O -> 4-nitrophenol + beta-D-fucose (very low activity) [Watanabe 2015]; 4-nitrophenyl beta-D-galactoside + H2O -> 4-nitrophenol + beta-D-galactose (very low activity) [Watanabe 2015]; 4-nitrophenyl beta-D-GlcNAc + H2O -> 4-nitrophenol + beta-D-GlcNAc (very low activity) [Watanabe 2015]; 4-nitrophenyl beta-D-glucoside + H2O -> 4-nitrophenol + beta-D-glucose [Watanabe 2015]; 4-nitrophenyl beta-D-xyloside + H2O -> 4-nitrophenol + beta-D-xylose (very low activity) [Watanabe 2015]; C6-7-nitro-2,1,3-benzoxadiazole-GlcCer -> C6-7-nitro-2,1,3-benzoxadiazole-ceramide + beta-D-glucose [Watanabe 2015]; cholesteryl beta-D-glucoside + H2O -> cholesterol + beta-D-glucose [Watanabe 2015]; ergosteryl beta-D-glucoside + H2O -> ergosterol + beta-D-glucose [Watanabe 2015]; glucosylceramide + H2O -> beta-D-glucose + ceramide [Watanabe 2015]; no activity with C6-7-nitro-2,1,3-benzoxadiazole-sphingomyelin, 4-nitrophenyl alpha-D-fucoside, 4-nitrophenyl alpha-D-GalNAc, 4-nitrophenyl beta-D-GalNAc, 4-nitrophenyl alpha-D-GlcNAc, 4-nitrophenyl alpha-D-mannoside, 4-nitrophenyl beta-D-mannoside, alpha-D-xylose, 4-nitrophenyl alpha-D-arabinopyranoside, 4-nitrophenyl beta-D-arabinofuranoside, 4-nitrophenyl alpha-D-rhamnoside, 4-nitrophenyl alpha-D-sialoside, and 4-nitrophenyl beta-D-GlcUA [Watanabe 2015]; sitosteryl beta-D-glucoside + H2O -> sitosterol + beta-D-glucose [Watanabe 2015]
Function in Saccharomyces cerevisiae: malfunction (enzyme gene disruption results in the accumulation of ergosteryl beta-D-glucoside and fragmentation of vacuoles) [Watanabe 2015]; physiological function (the enzyme is involved in sterylglucoside catabolism and vacuole formation in Saccharomyces cerevisiae) [Watanabe 2015]
Subunits in Saccharomyces cerevisiae: x * 138000, SDS-PAGE [Watanabe 2015]
pH optimum in Saccharomyces cerevisiae: 5 [Watanabe 2015]
pH range in Saccharomyces cerevisiae: 4.5-6.5 (about 90% activity at pH 4.5, 100% activity at pH 5.0, about 70% activity at pH 5.5, about 60% activity at pH 6.0, about 50% activity at pH 6.5, about 20% activity at pH 7.0, no activity at pH 8.5) [Watanabe 2015]
Cloning in Saccharomyces cerevisiae: expressed in Escherichia coli BL21(DE3) cells [Watanabe 2015]
Purification in Saccharomyces cerevisiae: nickel-conjugated Sepharose 6 column chromatography and Superdex 200 gel filtration [Watanabe 2015]
Natural substrates and products in Ovis aries aries: 4-O-beta-D-galactopyranosyl-D-glucopyranoside + H2O -> D-galactose + beta-D-glucose (hydrolysis located on a specific active site for lactose hydrolysis) [Day 2000]; 4-O-beta-D-galactopyranosyl-D-glucopyranoside + H2O -> D-galactose + beta-D-glucose (acts on dietary glycosides before absorption) [Day 2000]; phlorizin + H2O -> phloretin + beta-D-glucose (hydrolysis located on a specific active site for phlorizin hydrolysis) [Day 2000]
Substrates and products in Ovis aries aries: daidzein 7-O-beta-D-glucopyranoside + H2O -> daidzein + beta-D-glucose [Day 2000]; genistein-7-glucopyranoside + H2O -> genistein + beta-D-glucose [Day 2000]; quercetin 3-O-beta-D-glucopyranoside + H2O -> quercetin + beta-D-glucose [Day 2000]; quercetin 4'-O-beta-D-glucopyranoside + H2O -> quercetin + beta-D-glucose (flavone glucosides more efficiently hydrolysed than isoflavone glucosides, major contribution to the hydrolysis is from the lactase site) [Day 2000]
Inhibitors (-) in Ovis aries aries: 2',4'-dinitrophenyl-2-fluoro-2-deoxy-beta-D-glucopyranoside (rapidly inhibits phlorizin hydrolase activity by covalently binding to the glutamic acid residue of the active site, lactase activity more slowly inhibited, pre-incubation with glucal protects the lactase active site from inactivation) [Day 2000]
KM in Ovis aries aries: 0.002 mM for phlorizin [Day 2000]; 0.044 mM for quercetin-4-glucopyranoside [Day 2000]; 0.046 mM for quercetin 3-O-beta-D-glucopyranoside [Day 2000]; 0.085 mM for genistein-7-glucopyranoside [Day 2000]; 0.149 mM for daidzein-7-glucopyranoside [Day 2000]; 8.8 mM for 4-O-beta-D-galactopyranosyl-D-glucopyranoside [Day 2000]
kcat in Ovis aries aries: 0.5 s-1 for phlorizin [Day 2000]; 2.1 s-1 for daidzein-7-beta-D-glucopyranoside [Day 2000]; 6.3 s-1 for quercetin 3-O-beta-D-glucopyranoside [Day 2000]; 6.5 s-1 for genistein-7-beta-D-glucopyranoside [Day 2000]; 7.5 s-1 for quercetin-4-beta-D-glucopyranoside [Day 2000]; 33.8 s-1 for 4-O-beta-D-galactopyranosyl-D-glucopyranoside [Day 2000]
Localisation in Ovis aries aries: brush border (luminal site) [Day 2000]
Source tissue in Ovis aries aries: intestine (small intestine) [Day 2000]
Purification in Ovis aries aries: to homogeneity [Day 2000]
Substrates and products in Rhodococcus sp. M-777: 2-chloro-4-nitrophenyl beta-cellobioside + H2O => 2-chloro-4-nitrophenol + beta-cellobiose (poorly recognized substrate) [Durand 2016]; alpha-cellobioside + 1-hydroxyoctan-4-one <=> 4-oxooct-1-yl beta-D-glucopyranosyl(1->4)-beta-D-glucopyranoside (transglycosylation reaction) [Durand 2016]; alpha-cellobioside + 5-hydroxypentan-2-one <=> 2-oxopent-5-yl beta-D-glucopyranosyl(1->4)-beta-D-glucopyranoside (transglycosylation reaction) [Durand 2016]; alpha-cellobioside + octane-1,3-diol <=> 3-hydroxyoct-1-yl beta-D-glucopyranosyl(1->4)-beta-D-glucopyranoside + 1-(2-hydroxy)ethylhex-1-yl beta-D-glucopyranosyl(1->4)-beta-D-glucopyranoside (transglycosylation reaction) [Durand 2016]; alpha-cellobioside + pentane-1,3-diol <=> 3-hydroxypent-1-yl beta-D-glucopyranosyl(1->4)-beta-D-glucopyranoside + 1-ethyl(3-hydroxy)prop-1-yl beta-D-glucopyranosyl(1->4)-beta-D-glucopyranoside (transglycosylation reaction) [Durand 2016]
KM in Rhodococcus sp. M-777: 7 mM for 2-chloro-4-nitrophenyl beta-cellobioside (mutant enzyme D311Y, hydrolysis reaction, at pH 4.0 and 37°C) [Durand 2016]; 22.4 mM for 2-chloro-4-nitrophenyl beta-cellobioside (wild type enzyme, hydrolysis reaction, at pH 4.0 and 37°C) [Durand 2016]; 22.7 mM for 2-chloro-4-nitrophenyl beta-cellobioside (mutant enzyme D314Y, hydrolysis reaction, at pH 4.0 and 37°C) [Durand 2016]
kcat in Rhodococcus sp. M-777: 2.9 s-1 for 2-chloro-4-nitrophenyl beta-cellobioside (mutant enzyme D311Y, hydrolysis reaction, at pH 4.0 and 37°C) [Durand 2016]; 3.7 s-1 for 2-chloro-4-nitrophenyl beta-cellobioside (wild type enzyme, hydrolysis reaction, at pH 4.0 and 37°C) [Durand 2016]; 5.4 s-1 for 2-chloro-4-nitrophenyl beta-cellobioside (mutant enzyme D314Y, hydrolysis reaction, at pH 4.0 and 37°C) [Durand 2016]
kcat/KM in Rhodococcus sp. M-777: 0.17 mM-1 s-1 for 2-chloro-4-nitrophenyl beta-cellobioside (wild type enzyme, hydrolysis reaction, at pH 4.0 and 37°C) [Durand 2016]; 0.24 mM-1 s-1 for 2-chloro-4-nitrophenyl beta-cellobioside (mutant enzyme D314Y, hydrolysis reaction, at pH 4.0 and 37°C) [Durand 2016]; 0.42 mM-1 s-1 for 2-chloro-4-nitrophenyl beta-cellobioside (mutant enzyme D311Y, hydrolysis reaction, at pH 4.0 and 37°C) [Durand 2016]
Variants in Rhodococcus sp. M-777: D311Y (the mutant enzyme is characterized by a lowered KM value for the hydrolysis of 2-chloro-4-nitrophenyl beta-cellobioside and increased transglycosylation when using aliphatic 1,3-diols or alcohols bearing a delta-hydroxy ketone function as acceptors. The transglycosylation/hydrolysis ratio in reactions catalyzed by the mutant is completely inversed and weak secondary hydrolysis is postponed, thus providing the basis for high transglycosylation yields (between 68 and 93%)) [Durand 2016]; D311Y (the mutant shows increased catalytic efficiency for the hydrolysis of 2-chloro-4-nitrophenyl beta-cellobioside compared to the wild type enzyme. The transglycosylation ability of the mutant is improved in comparison to the wild type enzyme) [Durand 2016]
Cloning in Rhodococcus sp. M-777: expressed in Escherichia coli BL21(DE3) cells [Durand 2016]
Purification in Rhodococcus sp. M-777: TALON metal affinity resin column chromatography [Durand 2016]

Enzyme: EC 3.2.1.62: glycosylceramidase.
Protein in Rattus norvegicus: studied in [Day 2003, Mackey 2002, Sesink 2003, Wilkinson 2003, Hayashi 2007, Naz 2011]; male sprague-dawley rats [Tanaka 2008]
Names used in Rattus norvegicus: LPH [Sesink 2003, Naz 2011]; Gcase [Hayashi 2007]; glycosyl-N-acylsphingosine glycohydrolase [Hayashi 2007]; glycosylceramidase [Hayashi 2007]; Klotho-related protein (KlrP, novel cytosolic neutral glycosylceramidase) [Hayashi 2007]; lactase-phlorizin hydrolase [Tanaka 2008]; LPH1 [Tanaka 2008]; lactase phlorizin hydrolase [Naz 2011]
Protein in Macaca radiata: monkey [Ramaswamy 1975, Hamaswamy 1973]
Protein in Sus scrofa: studied in [Danielsen 1984, Skovbjerg 1982, Willing 2008]; food supplemented with insulin-like growth factor I [Burrin 2001]
Names used in Sus scrofa: lactase phlorizin hydrolase [Willing 2008]; LPH [Willing 2008]
Protein in Cryptococcus neoformans: EGC1 (H1AE12) [Ishibashi 2012]
Names used in Cryptococcus neoformans: EGCrP1 [Ishibashi 2012]; endoglycoceramidase-related protein 1 [Ishibashi 2012]; glucocerebrosidase [Ishibashi 2012]
Protein in Ovis aries: studied in [Day 2000]; lamb, bifunctional lactase/phlorizin hydrolase complex [Arribas 2000]
Protein in Saccharomyces cerevisiae: studied in [Watanabe 2015]
Names used in Saccharomyces cerevisiae: Egh1 [Watanabe 2015]; ergosteryl-beta-glucosidase [Watanabe 2015]; Yir007w [Watanabe 2015]
Protein in Ovis aries aries: sheep [Day 2000]
Protein in Rhodococcus sp. M-777: O33853 [Durand 2016]
Names used in Rhodococcus sp. M-777: EGC [Durand 2016]; endo-glycoceramidase II [Durand 2016]

References:
[Day 2000] Day, A.J.; Canada, F.J.; Diaz, J.C.; Kroon, P.A.; Mclauchlan, R.; Faulds, C.B.; Plumb, G.W.; Morgan, M.R.A.; Williamson, G. Dietary flavonoids and isoflavone glycosides are hydrolysed by the lactase site of lactase phlorizin hydrolase (2000), FEBS Lett., 468, 166-170.
[Danielsen 1984] Danielsen, E.M.; Skovbjerg, H.; Noren, O.; Sj๖str๖m, H. Biosynthesis of intestinal microvillar proteins. Intracellular processing of lactase-phlorizin hydrolase (1984), Biochem. Biophys. Res. Commun., 122, 82-90.
[Skovbjerg 1982] Skovbjerg, H.; Noren, O.; Sjöström, H.; Danielsen, E.M.; Enevoldsen, B.S. Further characterization of intestinal lactase/phlorizin hydrolase (1982), Biochim. Biophys. Acta, 707, 89-97.
[Ramaswamy 1975] Ramaswamy, S.; Radhakrishnan, A.N. Lactase-phlorizin hydrolase complex from monkey small intestine. Purification, properties and evidence for two catalytic sites (1975), Biochim. Biophys. Acta, 403, 446-455.
[Hamaswamy 1973] Hamaswamy, S.; Radhakrishnan, A.N. Lactase-phlorizin hydrolase complex from monkey small intestine: Stimulation of phlorizin hydrolase activity by organic acids (1973), Biochem. Biophys. Res. Commun., 54, 197-204.
[Day 2003] Day, A.J.; Gee, J.M.; DuPont, M.S.; Johnson, I.T.; Williamson, G. Absorption of quercetin-3-glucoside and quercetin-4'-glucoside in the rat small intestine: the role of lactase phlorizin hydrolase and the sodium-dependent glucose transporter (2003), Biochem. Pharmacol., 65, 1199-1206.
[Arribas 2000] Arribas, J.C.; Herrero, A.G.; Martin-Lomas, M.; Canada, F.J.; He, S.; Withers, S.G. Differential mechanism-based labeling and unequivocal activity assignment of the two active sites of intestinal lactase/phlorizin hydrolase (2000), Eur. J. Biochem., 267, 6996-7005.
[Mackey 2002] Mackey, A.D.; Henderson, G.N.; Gregory, J.F., 3rd Enzymatic hydrolysis of pyridoxine-5'-beta-D-glucoside is catalyzed by intestinal lactase-phlorizin hydrolase (2002), J. Biol. Chem., 277, 26858-26864.
[Burrin 2001] Burrin, D.G.; Stoll, B.; Fan, M.Z.; Dudley, M.A.; Donovan, S.M.; Reeds, P.J. Oral IGF-I alters the posttranslational processing but not the activity of lactase-phlorizin hydrolase in formula-fed neonatal pigs (2001), J. Nutr., 131, 2235-2241.
[Sesink 2003] Sesink, A.L.; Arts, I.C.; Faassen-Peters, M.; Hollman, P.C. Intestinal uptake of quercetin-3-glucoside in rats involves hydrolysis by lactase phlorizin hydrolase (2003), J. Nutr., 133, 773-776.
[Wilkinson 2003] Wilkinson, A.P.; Gee, J.M.; Dupont, M.S.; Needs, P.W.; Mellon, F.A.; Williamson, G.; Johnson, I.T. Hydrolysis by lactase phlorizin hydrolase is the first step in the uptake of daidzein glucosides by rat small intestine in vitro (2003), Xenobiotica, 33, 255-264.
[Hayashi 2007] Hayashi, Y.; Okino, N.; Kakuta, Y.; Shikanai, T.; Tani, M.; Narimatsu, H.; Ito, M. Klotho-related protein is a novel cytosolic neutral beta-glycosylceramidase (2007), J. Biol. Chem., 282, 30889-30900.
[Willing 2008] Willing, B.P.; Van Kessel, A.G. Intestinal microbiota differentially affect brush border enzyme activity and gene expression in the neonatal gnotobiotic pig (2008), J. Anim. Physiol. Anim. Nutr. (Berl.), 93, 586-595.
[Tanaka 2008] Tanaka, T.; Suzuki, A.; Kuranuki, S.; Mochizuki, K.; Suruga, K.; Takase, S.; Goda, T. Higher expression of jejunal LPH gene in rats fed the high-carbohydrate/low-fat diet compared with those fed the low-carbohydrate/high-fat diet is associated with in vitro binding of Cdx-2 in nuclear proteins to its promoter regions (2008), Life Sci., 83, 122-127.
[Naz 2011] Naz, S.; Siddiqi, R.; Dew, T.P.; Williamson, G. Epigallocatechin-3-gallate inhibits lactase but is alleviated by salivary proline-rich proteins (2011), J. Agric. Food Chem., 59, 2734-2738.
[Ishibashi 2012] Ishibashi, Y.; Ikeda, K.; Sakaguchi, K.; Okino, N.; Taguchi, R.; Ito, M. Quality control of fungus-specific glucosylceramide in Cryptococcus neoformans by endoglycoceramidase-related protein 1 (EGCrP1) (2012), J. Biol. Chem., 287, 368-381.
[Durand 2016] Durand, J.; Biarnes, X.; Watterlot, L.; Bonzom, C.; Borsenberger, V.; Planas, A.; Bozonnet, S.; O'Donohue, M.; Faure, R. A single point mutation alters the transglycosylation/Hydrolysis partition, significantly enhancing the synthetic capability of an endo-glycoceramidase (2016), ACS Catal., 6, 8264-8275 .
[Watanabe 2015] Watanabe, T.; Tani, M.; Ishibashi, Y.; Endo, I.; Okino, N.; Ito, M. Ergosteryl-beta-glucosidase (Egh1) involved in sterylglucoside catabolism and vacuole formation in Saccharomyces cerevisiae (2015), Glycobiology, 25, 1079-1089 .